MNXR164721: reaction in the MetaNetX namespace

Reaction: salinisporamycin A + H2O = (2Z,4E,6S,7S,8R,9R,10R)-10-[(1S,3S,4R,5S)-1,4-Dimethyl-2,8-dioxabicyclo[3.2.1]octan-3-yl]-7,9-dihydroxy-2,6,8-trimethylundeca-2,4-dienamide + 2,6,8-trihydroxy-7-methylnaphthalene-1,4-dione
Mass and charge balanced.
Compounds:
- salinisporamycin A (MNXM819301; metacycM:CPD-21937), C33H43NO9, charge 0, SMILES CC1=C(O)C2=C(C=C1O)C(=O)C=C(NC(=O)/C(C)=C\C=C\[C@H](C)[C@H](O)[C@@H](C)[C@@H](O)[C@@H](C)[C@@H]1O[C@@]3(C)CC[C@H](O3)[C@H]1C)C2=O
- H2O (WATER; mnx:WATER), H2O, charge 0, SMILES [H]O[H]
- (2Z,4E,6S,7S,8R,9R,10R)-10-[(1S,3S,4R,5S)-1,4-Dimethyl-2,8-dioxabicyclo[3.2.1]octan-3-yl]-7,9-dihydroxy-2,6,8-trimethylundeca-2,4-dienamide (MNXM819303; chebi:181351), C22H37NO5, charge 0, SMILES C/C(=C/C=C/[C@H](C)[C@H](O)[C@@H](C)[C@@H](O)[C@@H](C)[C@@H]1O[C@@]2(C)CC[C@H](O2)[C@H]1C)C(N)=O
- 2,6,8-trihydroxy-7-methylnaphthalene-1,4-dione (MNXM819306; metacycM:CPD-21942), C11H8O5, charge 0, SMILES CC1=C(O)C2=C(C=C1O)C(=O)C=C(O)C2=O
EC numbers: 3.5.99

The same reaction in each source database:
- MetaCyc RXN-20301: salinisporamycin A + H2O => saliniketal A + 2,6,8-trihydroxy-7-methylnaphthalene-1,4-dione
